# G protein complex (HDAC4, GNB1, GNG2)

Organism: Homo sapiens

## Subunits
Guanine nucleotide-binding protein G(I)/G(S)/G(T) subunit beta-1 (GNB1, UniProt P62873). Guanine nucleotide-binding proteins (G proteins) are involved as a modulator or transducer in various transmembrane signaling systems. The beta and gamma chains are required for the GTPase activity, for replacement of GDP by GTP, and for G protein-effector interaction.
Gγ (GNG2, UniProt P59768). Guanine nucleotide-binding protein G(I)/G(S)/G(O) subunit gamma-2 is a guanine nucleotide-binding proteins (G protein) involved as a modulator or transducer in various transmembrane signaling systems. The beta and gamma chains are required for the GTPase activity, for replacement of GDP by GTP, and for G protein- effector interaction
Histone deacetylase 4 (HDAC4, UniProt P56524), EC 3.5.1.98. Responsible for the deacetylation of lysine residues on the N-terminal part of the core histones (H2A, H2B, H3 and H4). Histone deacetylation gives a tag for epigenetic repression and plays an important role in transcriptional regulation, cell cycle progression and developmental events. Histone deacetylases act via the formation of large multiprotein complexes. Involved in muscle maturation via its interaction with the myocyte enhancer factors such as MEF2A, MEF2C and MEF2D